INSC (Homo sapiens): relations recorded in Comparative Toxicogenomics Database
Pathway Commons computed the links between genes from records about chemicals. Many just mean that two genes share a chemical or a treatment in the cited papers.

INSC has its expression controlled by NOG [PMID 27188386].
INSC is affected by Arsenic [PMID 25304211]; N(alpha)-methyl-L-tryptophan [PMID 31054353]; benzo[a]pyrene [PMID 27901495, 32234424]; benzo[a]pyrene diol epoxide I [PMID 20382639]; bisphenol A [PMID 31601247]; cyclosporin A [PMID 27989131]; dorsomorphin [PMID 27188386]; fulvestrant [PMID 31601247]; panobinostat [PMID 26272509, 27188386]; trichostatin A [PMID 24935251, 26272509, 27188386]; tungsten molecular entity [PMID 28666766]; valproic acid [PMID 23179753, 24383497, 26272509, 27188386, 29154799]; vorinostat [PMID 26272509, 27188386].